Pathway figure: BRCA2/RAD51 pathway in the response to stalled forks
Paper: EMSY overexpression disrupts the BRCA2/RAD51 pathway in the DNA-damage response: implications for chromosomal instability/recombination syndromes as checkpoint diseases. Isabelle Cousineau, et al. Mol Genet Genomics. 2011 Apr;285(4):325-340. PMC3064890, Fig. 5
Possible Homo sapiens genes, matched automatically to the figure's text: BRCA2, PCNA, ATRIP, ATR, ATM, EMSY

Caption: A model for the BRCA2/RAD51 pathway in the response to stalled forks. After their recruitment by BRCA1/MRN, BRCA2/RAD51 complexes may act in concert to (i) disassemble chromatin (A); (ii) maintain SCC/alignment (B); (iii) effectuate strand-switching and thereby recruit/activate ATR to enhance SCC/alignment (C); (iv) provide one DSB end, and thereby activate ATM and DNA-PK (D); and (v) twist the DSB end after its processing at least by error-free TLS polymerases into leading and lagging strands that would anneal back with the original templates, and thereby yield a hemicatenane (E). If needed, the harmless DSB end (D and F) may engage in HR, NHEJ or SSA between neighbouring stalled forks during termination of the replication (S) phase (not shown). By interfering with ATR recruitment/activation, short EMSY could induce RFR (RAD51-independent HR) and chicken-foot formation (F). HJ-resolving enzymes against crossover, such as BLM and WRN, may prevent fork collapse (G) by competing with HJ-nicking enzymes (red arrows) at the expense of CIN. Unlike hyper-recombination, BRCA2/RAD51-mediated strand switching at either stalled forks (hemicatenation/RFR) or DSBs does not require RAD51-filament formation, in which case the fourfold decrease in HR repair of I-SceI-induced DSBs by short EMSY could be attributed to apoptosis/senescence rather than decreased efficiency of strand switching. Consistently, meiotic HR does not require the loading of RAD51 oligomers by BRCA2 at programmed DSBs, since BRCA2∆ex27 KO mice are as fertile as wild-type animals, except that they exhibit hypersensitivity to IR, senescence and reduced life span. Thus, whereas BRCA2/RAD51-mediated strand switching ensures survival, maintains chromosomal stability and acts as an anti-cancer barrier, SCRS and RAD51-mediated strand exchange/invasion can compete with RFR for ssDNA and thereby decrease the likelihood of forks collapse at the expense of CIN and human diseases. Only abnormally proliferating cells crippled in an essential gene are prone to gene mutation/reversion and fork collapse
